Organism: Homo sapiens
Source: HPMR, functional category of intercellular communication
Parent category: receptor

Members (3):
- IL21R, IL2RB, IL9R

Category: il 21r cytokine type 1